NN-dimethyl-terminal-PPK (cpd27658) in ModelSEED biochemistry

formula C18H33N4O3R, charge 2; SMILES *C(=O)[C@H](CCCC[NH3+])NC(=O)[C@@H]1CCCN1C(=O)[C@@H]1CCC[N+]1(C)C

Synonyms: N-terminal N,N-dimethyl-L-prolyl-L-prolyl-L-lysyl residue; an N terminal N,N-dimethyl-PPK-[protein]; an N terminal dimethyl-PPK-[protein]

MetaCyc NN-dimethyl-terminal-PPK; ChEBI 138318

Formed in:
- 2 S-Adenosyl-L-methionine + N-terminal-PPK <=> 2 S-Adenosyl-homocysteine + 2 H+ + NN-dimethyl-terminal-PPK (rxn23482, EC 2.1.1.244)
- S-Adenosyl-L-methionine + N-methyl-terminal-PPK <=> S-Adenosyl-homocysteine + H+ + NN-dimethyl-terminal-PPK (rxn23484, EC 2.1.1.-)